GTF2H4: pathway-derived functional interactions
Reactome functional interaction network. Organism: Homo sapiens.

- GTF2H4 acts on [catalysis, same complex, shared input] GTF2A1, GTF2A2, GTF2E1, GTF2E2, RPS27A, TAF1, TAF10, TAF11, TAF12, TAF13, TAF15, TAF1L, TAF2, TAF3, TAF4, TAF4B, TAF5, TAF6, TAF7, TAF9, TAF9B, TBP, UBA52, UBB, UBC.
- GTF2H4 acts on and is acted on by [catalysis, expression control, same complex, shared input] GTF2B.
- GTF2H4 acts on and is acted on by [catalysis, same complex, shared input] CCNH, CDK7, ERCC2, ERCC3, GTF2F1, GTF2F2, GTF2H1, GTF2H2, GTF2H3, GTF2H5, MNAT1, POLR2A, POLR2B, POLR2C, POLR2D, POLR2E, POLR2F, POLR2G, POLR2H, POLR2I, POLR2J, POLR2K, POLR2L.
- GTF2H4 is acted on by [activation, same complex, shared input] ELL.
- GTF2H4 is acted on by [activation] CBX3, H3-3A, H3C1, H3C15, H4C1.
- GTF2H4 is acted on by [catalysis, same complex, shared input] CTDP1.
- GTF2H4 is acted on by [catalysis] LIG1, LIG3, RNF111, XRCC1.
- GTF2H4 is functionally linked, without direction, to [same complex, shared input] AFF4, AQR, CAVIN1, CCNK, CCNT1, CCNT2, CDC73, CDK12, CDK9, CETN2, CHD1L, CTR9, CUL4A, CUL4B, DDB1, DDB2, EAF1, EAF2, ELOA, ELOA2, ELOB, ELOC, ERCC1, ERCC4, ERCC5, ERCC6, ERCC8, ISY1, IWS1, LEO1, MLLT1, MLLT3, NELFA, NELFB, NELFCD, NELFE, PAF1, PARP1, PCNA, POLD1, POLD2, POLD3, POLD4, POLK, POLR1A, POLR1B, POLR1C, POLR1D, POLR1E, POLR1F, POLR1G, POLR1H, PPIE, PRPF19, RAD23B, RBX1, RFC1, RFC2, RFC3, RFC4, RFC5, RNGTT, RNMT, RPA1, RPA2, RPA3, RRN3, RTF1, SKIC8, SSRP1, SUPT16H, SUPT4H1, SUPT5H, SUPT6H, TAF1A, TAF1B, TAF1C, TAF1D, TCEA1, TTF1, UBTF, USP7, UVSSA, XAB2, XPA, XPC, ZNF830.
- GTF2H4 is functionally linked, without direction, to [same complex] SUMO1, SUMO2, SUMO3.
- GTF2H4 is functionally linked, without direction, to [shared input] COPS2, COPS3, COPS4, COPS5, COPS6, COPS7A, COPS7B, COPS8, GPS1, NCBP1, NCBP2, UBE2N, UBE2V2.